NOC2 (SGD:S000005732)
Organism: Saccharomyces cerevisiae S288C
Type: Gene Ontology causal activity model

Annotated activities:
- NOC2 has mRNA binding [high throughput direct assay: PMID 23222640]
- NOC2 acts in ribosomal large subunit biogenesis [mutant phenotype: PMID 23209026]
Other statements:
- NOC2 (located in mitochondrion) [high throughput direct assay: PMID 16823961]
- NOC2 (located in nucleoplasm) [direct assay: PMID 11371346]
- NOC2 (located in nucleus) [direct assay: PMID 11371346]
- NOC2 (part of Noc1p-Noc2p complex) [direct assay: PMID 11371346]
- NOC2 (part of Noc2p-Noc3p complex) [direct assay: PMID 11371346]
- NOC2 (part of preribosome, large subunit precursor) [direct assay: PMID 23209026]